RHEA:60612: 1-octanoyl-sn-glycero-3-phosphocholine = 1-octanoyl-sn-glycero-2,3-cyclic phosphate + choline

Left side:
- 1-octanoyl-sn-glycero-3-phosphocholine [1-octanoyl-sn-glycero-3-phosphocholine zwitterion]: CHEBI:143866; formula C16H34NO7P, charge 0; SMILES CCCCCCCC(=O)OC[C@@H](O)COP(=O)([O-])OCC[N+](C)(C)C
Right side:
- 1-octanoyl-sn-glycero-2,3-cyclic phosphate [1-octanoyl-sn-glycero-2,3-cyclic-phosphate(1−)]: CHEBI:143876; formula C11H20O6P, charge -1; SMILES CCCCCCCC(=O)OC[C@@H]1COP(=O)([O-])O1
- choline: CHEBI:15354; formula C5H14NO, charge 1; SMILES C[N+](C)(C)CCO
Reaction SMILES (left to right): CCCCCCCC(=O)OC[C@@H](O)COP(=O)([O-])OCC[N+](C)(C)C>>CCCCCCCC(=O)OC[C@@H]1COP(=O)([O-])O1.C[N+](C)(C)CCO
Status: approved, chemically balanced.
Specific form of: a 1-acyl-sn-glycero-3-phosphocholine = a 1-acyl-sn-glycero-2,3-cyclic phosphate + choline (RHEA:60700)

Enzymes curated in Swiss-Prot (2 proteins, 1 organisms):
- Loxosceles arizonica (Arizona brown spider): Dermonecrotic toxin LarSicTox-betaID1 (A0A0D4WTV1; experimental; PMID:25752604); Dermonecrotic toxin LarSicTox-alphaIB2bi (Q4ZFU2; experimental; PMID:24009677, PMID:25752604)

Literature: PMID:25752604, PMID:24009677
